# Fentanyl (JAN/USP/INN)
KEGG drug D00320
Also called: Duragesic (TN); Subsys (TN)

Properties
- Formula: C22H28N2O
- Exact mass: 336.2202
- Mol weight: 336.4705

Efficacy
- Analgesic (narcotic), Opioid receptor agonist

Targets
- OPRM1

Pathways of the targets
- Neuroactive ligand-receptor interaction (hsa04080)

Metabolism
- Enzyme: CYP3A4

Class
- Neuropsychiatric agent
- DG02030  Anesthetics
- DG02027  General anesthetics
- DG02026  Opioid anesthetics
- DG01564  Opioid receptor agonist
- DG01563  mu-Opioid receptor agonist
- Analgesic
- DG01984  Opioid analgesics
- Metabolizing enzyme substrate
- DG01633  CYP3A/CYP3A4 substrate
- DG02913  CYP3A4 substrate

Classification
- Anatomical Therapeutic Chemical (ATC) classification > N NERVOUS SYSTEM > N01 ANESTHETICS > N01A ANESTHETICS, GENERAL > N01AH Opioid anesthetics > N01AH01 Fentanyl
- Anatomical Therapeutic Chemical (ATC) classification > N NERVOUS SYSTEM > N02 ANALGESICS > N02A OPIOIDS > N02AB Phenylpiperidine derivatives > N02AB03 Fentanyl
- USP drug classification > Analgesics > Opioid Analgesics, Long-acting > Fentanyl
- USP drug classification > Analgesics > Opioid Analgesics, Short-acting > Fentanyl
- Therapeutic category of drugs in Japan > 8  Narcotics > 82  Non-alkaloidal narcotics > 821  Synthetic narcotics > 8219  Others
- Drug groups > Neuropsychiatric agent > DG02030  Anesthetics > DG02027  General anesthetics > DG02026  Opioid anesthetics > DG00791  Fentanyl
- Drug groups > Neuropsychiatric agent > DG01564  Opioid receptor agonist > DG01563  mu-Opioid receptor agonist > DG00791  Fentanyl
- Drug groups > Analgesic > DG01984  Opioid analgesics > DG00791  Fentanyl
- Drug groups > Metabolizing enzyme substrate > DG01633  CYP3A/CYP3A4 substrate > DG02913  CYP3A4 substrate > DG00791  Fentanyl
- Target-based classification of drugs > G Protein-coupled receptors > Rhodopsin family > Opioid > OPRM1
- Drug metabolizing enzymes and transporters [br08309.html] > Drug metabolizing enzymes
- Narcotics and psychotropics in Japan [br08308.html] > Narcotics by Cabinet Order Article 1 (157 substances)

Comment
- synthetic-opioid
- Phenylpiperidine derivative
- Therapeutic category: 8219
- ATC code: N01AH01 N02AB03
- Chemical structure group: DG00791
- Product (DG00791): D00320<JP/US> D01399<JP/US>

Cross-references
- CAS: 437-38-7
- PubChem: 7847386
- ChEBI: 119915
- PDB-CCD: 7V7[PDBj]
- LigandBox: D00320
- NIKKAJI: J5.736C
